iEC042_1314: Alanine and Aspartate Metabolism
Organism: Escherichia coli 042
10 reactions and 13 genes.

1. Alanine racemase, EC 5.1.1.1
   L-Alanine <=> D-Alanine  (cytosol)
   Genes: dadX [EC042_1239] or alr [EC042_4421]

2. D-Amino acid dehydrogenase, EC 1.4.99.1
   D-Alanine + Flavin adenine dinucleotide oxidized + H2O => Flavin adenine dinucleotide reduced + Ammonium + Pyruvate  (cytosol)
   Genes: dadA [EC042_1238]

3. L-alanine transaminase, EC 2.6.1.2
   2-Oxoglutarate + L-Alanine <=> L-Glutamate + Pyruvate  (cytosol)
   Genes: EC042_2531 or EC042_2598

4. Aspartate transaminase, EC 2.6.1.1
   2-Oxoglutarate + L-Aspartate <=> L-Glutamate + Oxaloacetate  (cytosol)
   Genes: aspC [EC042_1019]

5. L-asparaginase, EC 3.5.1.38, 3.5.5.4, 3.5.1.1
   L-Asparagine + H2O => L-Aspartate + Ammonium  (periplasm)
   Genes: ansB [EC042_3164]

6. Valine-pyruvate aminotransferase, EC 2.6.1.66
   3-Methyl-2-oxobutanoate + L-Alanine => Pyruvate + L-Valine  (cytosol)
   Genes: avtA [EC042_3878]

7. L-aspartase, EC 4.3.1.1
   L-Aspartate => Fumarate + Ammonium  (cytosol)
   Genes: aspA [EC042_4615]

8. L-asparaginase, EC 3.5.1.38, 3.5.5.4, 3.5.1.1
   L-Asparagine + H2O => L-Aspartate + Ammonium  (cytosol)
   Genes: ansA [EC042_1933] or iaaA [EC042_0917]

9. Asparagine synthase (glutamine-hydrolysing), EC 6.3.5.4
   L-Aspartate + ATP + L-Glutamine + H2O => AMP + L-Asparagine + L-Glutamate + H+ + Diphosphate  (cytosol)
   Genes: asnB [EC042_0702]

10. Asparagine synthetase, EC 6.3.1.1, 6.3.5.4
   L-Aspartate + ATP + Ammonium => AMP + L-Asparagine + H+ + Diphosphate  (cytosol)
   Genes: asnA [EC042_4131]